MNXR160074: O antigen group O:62 flippase

Reaction: Periplasmic O antigen group O:62 polysaccharide with a short chain length (15 repeat units) + 4 undecaprenyl diphosphate = 5 Periplasmic O antigen group O:62 repeat unit on undecaprenyl diphosphate carrier
Not balanced or not checked.
Compounds:
- Periplasmic O antigen group O:62 polysaccharide with a short chain length (15 repeat units) (MNXM1092390; biggM:OA62_ST)
- undecaprenyl diphosphate (MNXM1364680; chebi:53042), C55H92O7P2, charge 0, SMILES CC(C)=CCCC(C)=CCCC(C)=CCCC(C)=CCCC(C)=CCCC(C)=CCCC(C)=CCCC(C)=CCCC(C)=CCCC(C)=CCCC(C)=CCOP(=O)(O)OP(=O)(O)O
- Periplasmic O antigen group O:62 repeat unit on undecaprenyl diphosphate carrier (MNXM1094378; biggM:udcdpglcnac_a1_3_rmn_a1_2_rmn_a1_3_rmn_a1_2_galnacan)

The same reaction in each source database:
- BiGG OA62PST (O antigen group O:62 flippase): 4 Undecaprenyl diphosphate + Periplasmic O antigen group O:62 polysaccharide with a short chain length (15 repeat units) = 5 Periplasmic O antigen group O:62 repeat unit on undecaprenyl diphosphate carrier
